tetracosanoyl-CoA + hydrogencarbonate + ATP = 2-carboxytetracosanoyl-CoA + ADP + phosphate + H(+)
Rhea reaction RHEA:43664

Participants:
- tetracosanoyl-CoA [tetracosanoyl-CoA(4−)]: CHEBI:65052; formula C45H78N7O17P3S, charge -4; SMILES CCCCCCCCCCCCCCCCCCCCCCCC(=O)SCCNC(=O)CCNC(=O)[C@H](O)C(C)(C)COP(=O)([O-])OP(=O)([O-])OC[C@H]1O[C@@H](n2cnc3c(N)ncnc32)[C@H](O)[C@@H]1OP(=O)([O-])[O-]
- hydrogencarbonate: CHEBI:17544; formula CHO3, charge -1; SMILES O=C([O-])O
- ATP [ATP(4−)]: CHEBI:30616; formula C10H12N5O13P3, charge -4; SMILES Nc1ncnc2c1ncn2[C@@H]1O[C@H](COP(=O)([O-])OP(=O)([O-])OP(=O)([O-])[O-])[C@@H](O)[C@H]1O
- 2-carboxytetracosanoyl-CoA [2-carboxytetracosanoyl-CoA(5−)]: CHEBI:83577; formula C46H77N7O19P3S, charge -5; SMILES CCCCCCCCCCCCCCCCCCCCCCC(C(=O)[O-])C(=O)SCCNC(=O)CCNC(=O)[C@H](O)C(C)(C)COP(=O)([O-])OP(=O)([O-])OC[C@H]1O[C@@H](n2cnc3c(N)ncnc32)[C@H](O)[C@@H]1OP(=O)([O-])[O-]
- ADP [ADP(3−)]: CHEBI:456216; formula C10H12N5O10P2, charge -3; SMILES Nc1ncnc2c1ncn2[C@@H]1O[C@H](COP(=O)([O-])OP(=O)([O-])[O-])[C@@H](O)[C@H]1O
- phosphate [hydrogenphosphate]: CHEBI:43474; formula HO4P, charge -2; SMILES O=P([O-])([O-])O
- H(+) [hydron]: CHEBI:15378; formula H, charge 1; SMILES [H+]
Reaction SMILES (left to right): CCCCCCCCCCCCCCCCCCCCCCCC(=O)SCCNC(=O)CCNC(=O)[C@H](O)C(C)(C)COP(=O)([O-])OP(=O)([O-])OC[C@H]1O[C@@H](N2C=NC3=C2N=CN=C3N)[C@H](O)[C@@H]1OP(=O)([O-])[O-].O=C([O-])O.NC1=NC=NC2=C1N=CN2[C@@H]1O[C@H](COP(=O)([O-])OP(=O)([O-])OP(=O)([O-])[O-])[C@@H](O)[C@H]1O>>CCCCCCCCCCCCCCCCCCCCCCC(C(=O)[O-])C(=O)SCCNC(=O)CCNC(=O)[C@H](O)C(C)(C)COP(=O)([O-])OP(=O)([O-])OC[C@H]1O[C@@H](N2C=NC3=C2N=CN=C3N)[C@H](O)[C@@H]1OP(=O)([O-])[O-].NC1=NC=NC2=C1N=CN2[C@@H]1O[C@H](COP(=O)([O-])OP(=O)([O-])[O-])[C@@H](O)[C@H]1O.O=P([O-])([O-])O.[H+]
Status: approved, chemically balanced.

Literature: PMID:16354663
